Organism: Vibrionales
Source: RegPrecise 3
Regulator type: RNA regulatory element
Genomes: Vibrio vulnificus CMCP6 (6 genes); Vibrio parahaemolyticus RIMD 2210633 (6 genes); Vibrio cholerae O1 biovar eltor str. N16961 (6 genes); Photobacterium profundum SS9 (7 genes); Vibrio fischeri ES114 (7 genes); Vibrio angustum S14 (7 genes); Vibrio salmonicida LFI1238 (6 genes); Vibrio shilonii AK1 (6 genes); Vibrio splendidus LGP32 (6 genes); Vibrio harveyi ATCC BAA-1116 (6 genes)

Regulated gene orthologs, most conserved first:
- trpE (Anthranilate synthase, aminase component (EC 4.1.3.27)): 10 of 10 genomes (VV1_3064, VP1956, VC1174, PBPRA2486, VF_2602, VAS14_18369, VSAL_I1154, VSAK1_01022, VS_1966, VIBHAR_02758)
- trpG (Anthranilate synthase, amidotransferase component (EC 4.1.3.27)): 10 of 10 genomes (VV1_3065, VP1957, VC1173, PBPRA2487, VF_1032, VAS14_18364, VSAL_I1153, VSAK1_01017, VS_1967, VIBHAR_02759)
- trpD (Anthranilate phosphoribosyltransferase (EC 2.4.2.18)): 10 of 10 genomes (VV1_3066, VP1958, VC1172, PBPRA2488, VF_1031, VAS14_18359, VSAL_I1152, VSAK1_01012, VS_1968, VIBHAR_02760)
- trpC (Indole-3-glycerol phosphate synthase (EC 4.1.1.48) / Phosphoribosylanthranilate isomerase (EC 5.3.1.24)): 10 of 10 genomes (VV1_3067, VP1959, VC1171, PBPRA2489, VF_1029, VAS14_18354, VSAL_I1151, VSAK1_01007, VS_1969, VIBHAR_02761)
- trpB (Tryptophan synthase beta chain (EC 4.2.1.20)): 10 of 10 genomes (VV1_3068, VP1960, VC1170, PBPRA2490, VF_1028, VAS14_18349, VSAL_I1150, VSAK1_01002, VS_1970, VIBHAR_02762)
- trpA (Tryptophan synthase alpha chain (EC 4.2.1.20)): 10 of 10 genomes (VV1_3069, VP1961, VC1169, PBPRA2491, VF_1027, VAS14_18344, VSAL_I1149, VSAK1_00997, VS_1971, VIBHAR_02763)
- aroF2 (2-keto-3-deoxy-D-arabino-heptulosonate-7-phosphate synthase I beta (EC 2.5.1.54)): 2 of 10 genomes (PBPRA2485, VAS14_18374)

Regulog: Trp_leader - Vibrionales
Biological process: Tryptophan biosynthesis
Regulator family: RF00513
